Ortholog: carboxypeptidase A4
KEGG ortholog K08637
Symbol: CPA4
EC: 3.4.17.-

Functional classification
KEGG Orthology (KO) > Brite Hierarchies > Protein families: metabolism > Peptidases and inhibitors
Peptidases and inhibitors > Metallo peptidases > Family M14: carboxypeptidase A family

Genes in model organisms
Homo sapiens (human): CPA4
Mus musculus (house mouse): Cpa4
Rattus norvegicus (rat): Cpa4

Cross-references
GO: 0004181

References
Huang H et al. Carboxypeptidase A3 (CPA3): a novel gene highly induced by histone deacetylase inhibitors during differentiation of prostate epithelial cancer cells. Cancer Res 59:2981-8 (1999) PMID:10383164
